Candidate Homo sapiens genes, from OCR of the figure and alias matching: PALM, AHCY, CBS, MT-TA, GSR

Caption: Paralvinella conceptual glutathione pathway and responses to thermal exposure. Synthesis pathways of the antioxidant glutathione (GSH) and its catalysing enzyme glutathione peroxidase (GPx). Ovals represent enzymes; grey rectangles represent substrates. Grey ovals represent proteins only observed in the P. sulfincola EST database. Colour indicates significant changes in protein abundance. Asterisks indicate ATP-dependent enzymatic steps. Numbers in diamonds correspond to protein count rows in . GPx appears twice—in synthesis in the selenium pathway, and in oxidizing GSH to GSSH. DNMT is found in cysteine pathway only; at present, the specific seleno-methyltransferase for paralvinellids is unknown. Some reaction cofactors are omitted, for simplicity. AHCY, adenosylhomocysteinase A; CBS, cystathionine β-synthase; CGL, cystathionine γ-synthase; DNMT, DNA (cytosine-5-)-methyltransferase; GPx, glutathione peroxidase; GS, glutathione synthetase; GSH, glutathione; GSSH, glutathione disulphide; GSR, glutathione reductase; GST, glutathione sulphur transferases; MAT2, methionine adenosyltransferase; SelD, selenide water dikinase.
Paper: Exploring the limit of metazoan thermal tolerance via comparative proteomics: thermally induced changes in protein abundance by two hydrothermal vent polychaetes. Geoffrey F. Dilly, et al. Proc Biol Sci. 2012 Aug 22;279(1741):3347-3356. PMC3385714, F3
Pathway figure: Paralvinella conceptual glutathione pathway and responses to thermal exposure
